Complex: Procaspase 7-APAF1 complex
Species: Homo sapiens
Database: CORUM
Description: In cells that were not caspase activated, procaspase-7 elutes together with APAF-1 indicating that procaspase-9 regulates the activity of APAF-1 in control cells.
Synonyms: CASP7-APAF1 complex
Functions: apoptotic process
Cell line: THP.1 cells, not-activated
Purification: cosedimentation
Reference: PMID 10428850

Subunits (2):
- APAF1 (apoptotic peptidase activating factor 1): Apoptotic protease-activating factor 1
- CASP7 (caspase 7): Caspase-7
